Chrysophanol 8-O-beta-D-glucoside
KEGG compound C10316
Also called: Chrysophanol 8-glucoside

Properties:
Formula: C21H20O9
Exact mass: 416.1107
Mol weight: 416.38

Classification:
Lipids > PK  Polyketides > PK13 Aromatic polyketides > PK1304 Anthracenes and phenanthrenes
Phytochemical compounds > Polyketides > Anthraquinones > Anthraquinone type
Glycosides > O-glycosides > Anthraquinone glycosides

Cross-references:
CAS: 13241-28-6
PubChem: 12502
ChEBI: 3688
LIPIDMAPS: LMPK13040007
KNApSAcK: C00002807
J-GLOBAL: J1.051.436C
